Pathway: acetyl-CoA biosynthesis
Organism: Shewanella baltica (strain OS223)

Class: Metabolic intermediate biosynthesis

Sub-pathway: acetyl-CoA from acetate
Step 1 of 2: Acetate kinase, gene ackA (Sbal223_1691), UniProt B8EEJ1, EC 2.7.2.1
  acetate + ATP = acetyl phosphate + ADP [RHEA:11352]
  Cofactors: Mg(2+), Mn(2+)
  Location: Cytoplasm
  Function: Catalyzes the formation of acetyl phosphate from acetate and ATP. Can also catalyze the reverse reaction.
  Evidence for the pathway: by sequence model
